Organism: Homo sapiens

Subunits
Ankyrin repeat and SOCS box protein 7 (ASB7, UniProt Q9H672). Probable substrate-recognition component of a SCF-like ECS (Elongin-Cullin-SOCS-box protein) E3 ubiquitin-protein ligase complex which mediates the ubiquitination and subsequent proteasomal degradation of target proteins.
Cullin-5 (CUL5, UniProt Q93034). Core component of multiple SCF-like ECS (Elongin-Cullin 2/5-SOCS-box protein) E3 ubiquitin-protein ligase complexes, which mediate the ubiquitination and subsequent proteasomal degradation of target proteins. As a scaffold protein may contribute to catalysis through positioning of the substrate and the ubiquitin- conjugating enzyme. The functional specificity of the E3 ubiquitin-protein ligase complex depends on the variable substrate recognition component. ECS(SOCS1) seems to direct ubiquitination of JAk2. Seems to be involved poteosomal degradation of p53/TP53 stimulated by adenovirus E1B-55 kDa protein. May form a cell surface vasopressin receptor
RING-box protein 2 (RNF7, UniProt Q9UBF6). Probable component of the SCF (SKP1-CUL1-F-box protein) E3 ubiquitin ligase complex which mediates the ubiquitination and subsequent proteasomal degradation of target proteins involved in cell cycle progression, signal transduction and transcription. Through the RING-type zinc finger, seems to recruit the E2 ubiquitination enzyme to the complex and brings it into close proximity to the substrate. Promotes the neddylation of CUL5 via its interaction with UBE2F. May play a role in protecting cells from apoptosis induced by redox agents.
Transcription elongation factor B polypeptide 1 (TCEB1, UniProt Q15369). SIII, also known as elongin, is a general transcription elongation factor that increases the RNA polymerase II transcription elongation past template-encoded arresting sites. Subunit A is transcriptionally active and its transcription activity is strongly enhanced by binding to the dimeric complex of the SIII regulatory subunits B and C (elongin BC complex).
Transcription elongation factor B polypeptide 2 (TCEB2, UniProt Q15370). SIII, also known as elongin, is a general transcription elongation factor that increases the RNA polymerase II transcription elongation past template-encoded arresting sites. Subunit A is transcriptionally active and its transcription activity is strongly enhanced by binding to the dimeric complex of the SIII regulatory subunits B and C (elongin BC complex).

Enzyme or complex: Ubiquitin E3 ligase (ASB7, TCEB1, TCEB2, CUL5, RNF7)